FAM32A: innate immunity interactions
Curated in InnateDB. Organism: Homo sapiens.

- APP physically associates with FAM32A (physical association). protein array, PMID 21832049